CELL WALL in an organism that the file does not name
Subsystem of OptFlux repository model iBif452, a genome-scale metabolic model of an organism that the file does not name. It holds 37 reactions and 32 genes.

1. glutamine-fructose-6-phosphate transaminase (GF6PTA), EC 2.6.1.16
   D-Fructose 6-phosphate_C6H13O9P + L-Glutamine_C5H10N2O3 => L-Glutamate_C5H9NO4 + D-Glucosamine 6-phosphate_C6H14NO8P  (cytosol)
   Genes: BIFADO_00767

2. glutamate racemase (GLUR), EC 5.1.1.3
   D-Glutamate_C5H9NO4 <=> L-Glutamate_C5H9NO4  (cytosol)
   Genes: BIFADO_02305

3. phosphoglucosamine mutase (PGAMT), EC 5.4.2.10
   D-Glucosamine 1-phosphate_C6H14NO8P <=> D-Glucosamine 6-phosphate_C6H14NO8P  (cytosol)
   Genes: BIFADO_01781

4. NAD-dependent deacetylase (RHEA_12175)
   Ammonium_H3N + D-Fructose 6-phosphate_C6H13O9P => H2O_H2O + D-Glucosamine 6-phosphate_C6H14NO8P  (cytosol)
   Genes: BIFADO_01427

5. N-acetylglucosamine-6-phosphate deacetylase (AGDC), EC 3.5.1.25
   H2O_H2O + N-Acetyl-D-glucosamine 6-phosphate_C8H16NO9P => Acetate_C2H4O2 + D-Glucosamine 6-phosphate_C6H14NO8P  (cytosol)
   Genes: BIFADO_01483

6. N-Acetyl-D-glucosamine(anhydrous)N-Acetylmuramyl-tripeptide beta -1,4-N-acetylglucosaminidase (AGM3PH), EC 3.2.1.52
   H2O_H2O + N-Acetyl-D-glucosamine(anhydrous)N-Acetylmuramyl-tripeptide_C34H52N6O19 => 1,6-anhydrous-N-Acetylmuramyl-tripeptide_C26H39N5O14 + N-Acetyl-D-glucosamine_C8H15NO6  (cytosol)
   Genes: BIFADO_01005

7. UDPglucose 6-dehydrogenase (UDPGD), EC 1.1.1.22
   H2O_H2O + 2 NAD+_C21H27N7O14P2 + UDPglucose_C15H24N2O17P2 => 3 H+ + 2 NADH_C21H29N7O14P2 + UDP-D-glucuronate_C15H19N2O18P2  (cytosol)
   Genes: BIFADO_01542 and BIFADO_01746

8. 2C-methyl-D-erythritol 2,4 cyclodiphosphate dehydratase (MECDPDH2)
   NADH_C21H29N7O14P2 + 2-C-methyl-D-erythritol 2,4-cyclodiphosphate_C5H12O9P2 => H2O_H2O + NAD+_C21H27N7O14P2 + 1-hydroxy-2-methyl-2-(E)-butenyl 4-diphosphate_C5H12O8P2  (cytosol)
   Genes: BIFADO_02291

9. 1-hydroxy-2-methyl-2-(E)-butenyl 4-diphosphate reductase (dmpp) (DMPPS), EC 1.17.1.2
   H+ + NADH_C21H29N7O14P2 + 1-hydroxy-2-methyl-2-(E)-butenyl 4-diphosphate_C5H12O8P2 => H2O_H2O + NAD+_C21H27N7O14P2 + Dimethylallyl diphosphate_C5H12O7P2  (cytosol)
   Genes: BIFADO_02180

10. dimethylallyltranstransferase (DMATT), EC 2.5.1.1
   Dimethylallyl diphosphate_C5H12O7P2 + Isopentenyl diphosphate_C5H12O7P2 => Diphosphate_H4O7P2 + Geranyl diphosphate_C10H17O7P2  (cytosol)
   Genes: BIFADO_02103

11. geranyltranstransferase (GRTT), EC 2.5.1.10
   Isopentenyl diphosphate_C5H12O7P2 + Geranyl diphosphate_C10H17O7P2 => Diphosphate_H4O7P2 + Farnesyl diphosphate_C15H28O7P2  (cytosol)
   Genes: BIFADO_02103

12. Undecaprenyl diphosphate synthase (UDCPDPS), EC 2.5.1, 2.5.1.31, 2.5.1.
   8 Isopentenyl diphosphate_C5H12O7P2 + Farnesyl diphosphate_C15H28O7P2 => 8 Diphosphate_H4O7P2 + Undecaprenyl diphosphate_C55H92O7P2  (cytosol)
   Genes: BIFADO_02288

13. undecaprenyl-diphosphatase (UDCPDP), EC 3.6.1.27
   H2O_H2O + Undecaprenyl diphosphate_C55H92O7P2 => H+ + Phosphate_H3O4P + Undecaprenyl phosphate_C55H91O4P  (cytosol)
   Genes: BIFADO_01160

14. phospho-N-acetylmuramoyl-pentapeptide-transferase (meso-2,6-diaminopimelate) (PAPPT3), EC 2.7.8.13
   UDP-N-acetylmuramoyl-L-alanyl-D-glutamyl-meso-2,6-diaminopimeloyl-D-alanyl-D-alanine_C41H65N9O28P2 + Undecaprenyl phosphate_C55H91O4P => UMP_C9H13N2O9P + Undecaprenyl-diphospho-N-acetylmuramoyl-L-alanyl-D-glutamyl-meso-2,6-diaminopimeloyl-D-alanyl-D-alanine_C87H143N7O23P2  (cytosol)
   Genes: BIFADO_02204

15. UDP-N-acetylglucosamine-N-acetylmuramyl-(pentapeptide)pyrophosphoryl-undecaprenol N-acetylglucosamine transferase (UAGPT3), EC 2.4.1.227
   UDP-N-acetyl-D-glucosamine_C17H27N3O17P2 + Undecaprenyl-diphospho-N-acetylmuramoyl-L-alanyl-D-glutamyl-meso-2,6-diaminopimeloyl-D-alanyl-D-alanine_C87H143N7O23P2 => H+ + UDP_C9H14N2O12P2 + Undecaprenyl-diphospho-N-acetylmuramoyl-(N-acetylglucosamine)-L-ala-D-glu-meso-2,6-diaminopimeloyl-D-ala-D-ala_C95H156N8O28P2  (cytosol)
   Genes: BIFADO_02201

16. peptidoglycan glycosyltransferase (RXN_11302)
   2 H2O_H2O + Undecaprenyl-diphospho-N-acetylmuramoyl-(N-acetylglucosamine)-L-ala-D-glu-meso-2,6-diaminopimeloyl-D-ala-D-ala_C95H156N8O28P2 => Undecaprenyl diphosphate_C55H92O7P2 + 2 D-Alanine_C3H7NO2 + Crosslinked peptideglycan_C203H318N28O87P2  (cytosol)
   Genes: BIFADO_00666

17. alanine racemase (ALAR), EC 5.1.1.1
   L-Alanine_C3H7NO2 <=> D-Alanine_C3H7NO2  (cytosol)
   Genes: BIFADO_00785

18. D-alanine-D-alanine ligase (reversible) (ALAALAr), EC 6.3.2.4
   ATP_C10H16N5O13P3 + 2 D-Alanine_C3H7NO2 <=> ADP_C10H15N5O10P2 + H+ + Phosphate_H3O4P + D-Alanyl-D-alanine_C6H12N2O3  (cytosol)
   Genes: BIFADO_00399

19. UDP-N-acetylmuramoyl-L-alanyl-D-glutamyl-meso-2,6-diaminopimeloyl-D-alanyl-D-alanine synthetase (UGMDDS), EC 6.3.2.10
   ATP_C10H16N5O13P3 + UDP-N-acetylmuramoyl-L-alanyl-D-gamma-glutamyl-meso-2,6-diaminopimelate_C35H55N7O26P2 + D-Alanyl-D-alanine_C6H12N2O3 => ADP_C10H15N5O10P2 + H+ + Phosphate_H3O4P + UDP-N-acetylmuramoyl-L-alanyl-D-glutamyl-meso-2,6-diaminopimeloyl-D-alanyl-D-alanine_C41H65N9O28P2  (cytosol)
   Genes: BIFADO_02205

20. N-Acetyl-D-glucosamine(anhydrous)N-Acetylmuramyl-tripeptide beta -1,4-N-acetylglucosaminidase (AGM3PH1)
   H2O_H2O + N-Acetyl-D-glucosamine(anhydrous)N-Acetylmuramyl-tripeptide_C34H52N6O19 => 1,6-anhydrous-N-Acetylmuramyl-tripeptide_C26H39N5O14 + N-Acetyl-D-glucosamine_C8H15NO6  (cytosol)
   Genes: BIFADO_01005

21. N-Acetyl-D-glucosamine(anhydrous)N-Acetylmuramyl-tetrapeptide beta -1,4-N-acetylglucosaminidase (AGM4PH)
   H2O_H2O + N-Acetyl-D-glucosamine(anhydrous)N-Acetylmuramyl-tetrapeptide_C37H57N7O20 => N-Acetyl-D-glucosamine_C8H15NO6 + 1,6-anhydrous-N-Acetylmuramyl-tetrapeptide_C29H44N6O15  (cytosol)
   Genes: BIFADO_01005

22. N-Acetyl-D-glucosamine(anhydrous)N-Acetylmuramyl beta -1,4-N-acetylglucosaminidase (AGMH)
   H2O_H2O + N-Acetyl-D-glucosamine(anhydrous)N-Acetylmuramic acid_C19H29N2O12 => N-Acetyl-D-glucosamine_C8H15NO6 + 1,6-anhydrous-N-Acetylmuramate_C11H16NO7  (cytosol)
   Genes: BIFADO_01005

23. 1-hydroxy-2-methyl-2-(E)-butenyl 4-diphosphate reductase (ipdp) (IPDPS), EC 1.17.1.2
   H+ + NADH_C21H29N7O14P2 + 1-hydroxy-2-methyl-2-(E)-butenyl 4-diphosphate_C5H12O8P2 => H2O_H2O + NAD+_C21H27N7O14P2 + Isopentenyl diphosphate_C5H12O7P2  (cytosol)
   Genes: BIFADO_02180

24. glucosamine-1-phosphate N-acetyltransferase (G1PACT), EC 2.3.1.157
   Acetyl-CoA_C23H38N7O17P3S + D-Glucosamine 1-phosphate_C6H14NO8P => H+ + Coenzyme A_C21H36N7O16P3S + N-Acetyl-D-glucosamine 1-phosphate_C8H16NO9P  (cytosol)
   Genes: BIFADO_00087

25. UDP-N-acetylglucosamine diphosphorylase (UAGDP), EC 2.7.7.23
   H+ + UTP_C9H15N2O15P3 + N-Acetyl-D-glucosamine 1-phosphate_C8H16NO9P => Diphosphate_H4O7P2 + UDP-N-acetyl-D-glucosamine_C17H27N3O17P2  (cytosol)
   Genes: BIFADO_00087

26. UDP-N-acetylglucosamine 1-carboxyvinyltransferase (UAGCVT), EC 2.5.1.7
   Phosphoenolpyruvate_C3H5O6P + UDP-N-acetyl-D-glucosamine_C17H27N3O17P2 => Phosphate_H3O4P + UDP-N-acetyl-3-O-(1-carboxyvinyl)-D-glucosamine_C20H29N3O19P2  (cytosol)
   Genes: BIFADO_00393

27. UDP-N-acetylenolpyruvoylglucosamine reductase (UAPGR), EC 1.1.1.158
   H+ + NADPH_C21H30N7O17P3 + UDP-N-acetyl-3-O-(1-carboxyvinyl)-D-glucosamine_C20H29N3O19P2 => NADP+_C21H28N7O17P3 + UDP-N-acetylmuramate_C20H31N3O19P2  (cytosol)
   Genes: BIFADO_00541

28. UDP-N-acetylmuramoyl-L-alanine synthetase (UAMAS), EC 6.3.2.8
   ATP_C10H16N5O13P3 + L-Alanine_C3H7NO2 + UDP-N-acetylmuramate_C20H31N3O19P2 => ADP_C10H15N5O10P2 + H+ + Phosphate_H3O4P + UDP-N-acetylmuramoyl-L-alanine_C23H36N4O20P2  (cytosol)
   Genes: BIFADO_02200

29. UDP-N-acetylmuramoyl-L-alanyl-D-glutamate synthetase (UAMAGS), EC 6.3.2.9
   ATP_C10H16N5O13P3 + D-Glutamate_C5H9NO4 + UDP-N-acetylmuramoyl-L-alanine_C23H36N4O20P2 => ADP_C10H15N5O10P2 + H+ + Phosphate_H3O4P + UDP-N-acetylmuramoyl-L-alanyl-D-glutamate_C28H43N5O23P2  (cytosol)
   Genes: BIFADO_02203

30. UDP-N-acetylmuramoyl-L-alanyl-D-glutamyl-meso-2,6-diaminopimelate synthetase (UAAGDS), EC 6.3.2.13
   ATP_C10H16N5O13P3 + meso-2,6-Diaminoheptanedioate_C7H14N2O4 + UDP-N-acetylmuramoyl-L-alanyl-D-glutamate_C28H43N5O23P2 => ADP_C10H15N5O10P2 + H+ + Phosphate_H3O4P + UDP-N-acetylmuramoyl-L-alanyl-D-gamma-glutamyl-meso-2,6-diaminopimelate_C35H55N7O26P2  (cytosol)
   Genes: BIFADO_02184

31. UTP-glucose-1-phosphate uridylyltransferase (irreversible) (GALUi), EC 2.7.7.9
   H+ + D-Glucose 1-phosphate_C6H13O9P + UTP_C9H15N2O15P3 => Diphosphate_H4O7P2 + UDPglucose_C15H24N2O17P2  (cytosol)
   Genes: BIFADO_01180

32. 1-deoxy-D-xylulose 5-phosphate synthase (DXPS), EC 2.2.1.7
   H+ + Glyceraldehyde 3-phosphate_C3H7O6P + Pyruvate_C3H4O3 => CO2_CO2 + 1-deoxy-D-xylulose 5-phosphate_C5H11O7P  (cytosol)
   Genes: BIFADO_00822

33. 1-deoxy-D-xylulose reductoisomerase (DXPRIi), EC 1.1.1.267
   H+ + NADPH_C21H30N7O17P3 + 1-deoxy-D-xylulose 5-phosphate_C5H11O7P => NADP+_C21H28N7O17P3 + 2-C-methyl-D-erythritol 4-phosphate_C5H13O7P  (cytosol)
   Genes: BIFADO_02292

34. 2-C-methyl-D-erythritol 4-phosphate cytidylyltransferase (MEPCT), EC 2.7.7.60
   H+ + CTP_C9H16N3O14P3 + 2-C-methyl-D-erythritol 4-phosphate_C5H13O7P => Diphosphate_H4O7P2 + 4-(cytidine 5'-diphospho)-2-C-methyl-D-erythritol_C14H25N3O14P2  (cytosol)
   Genes: BIFADO_00507

35. 4-(cytidine 5'-diphospho)-2-C-methyl-D-erythritol kinase (CDPMEK), EC 2.7.1.148
   ATP_C10H16N5O13P3 + 4-(cytidine 5'-diphospho)-2-C-methyl-D-erythritol_C14H25N3O14P2 => ADP_C10H15N5O10P2 + H+ + 2-phospho-4-(cytidine 5'-diphospho)-2-C-methyl-D-erythritol_C14H22N3O17P3  (cytosol)
   Genes: BIFADO_00136

36. 2-C-methyl-D-erythritol 2,4-cyclodiphosphate synthase (MECDPS), EC 4.6.1.12
   2-phospho-4-(cytidine 5'-diphospho)-2-C-methyl-D-erythritol_C14H22N3O17P3 => 2-C-methyl-D-erythritol 2,4-cyclodiphosphate_C5H12O9P2 + CMP_C9H14N3O8P  (cytosol)
   Genes: BIFADO_01352

37. 1-Deoxy-D-xylulose kinase (DXYLK), EC 2.7.1
   ATP_C10H16N5O13P3 + 1-deoxy-D-xylulose_C5H10O4 => ADP_C10H15N5O10P2 + H+ + 1-deoxy-D-xylulose 5-phosphate_C5H11O7P  (cytosol)
   Genes: BIFADO_00699